Musk (muscle associated receptor tyrosine kinase)
Rattus norvegicus, PhosphoSitePlus kinase-substrate dataset

Notation: residue and position, then seven residues on each side, with modifiable residues in lower case

Substrates (1):
- Musk (muscle associated receptor tyrosine kinase): Y812 MAHEEVIyYVRDGNI in PK_Tyr_Ser-Thr (in vitro); Y754 RNIySADyyKADGND in PK_Tyr_Ser-Thr (in vitro); Y576 YPRNNIEyVRDIGEG in PK_Tyr_Ser-Thr (in vitro); Y755 NIySADyyKADGNDA in PK_Tyr_Ser-Thr (in vitro); Y553 RLHPNPMyQRMPLLL (in vitro)
